G protein-coupled receptor kinase 5 (gene GRK5, UniProt P43249, BMDBP00178)

Organism: Bos taurus
Type: enzyme
EC: 2.7.11.16
General function: Involved in ATP binding
Specific function: Serine/threonine kinase that phosphorylates preferentially the activated forms of a variety of G-protein-coupled receptors (GPCRs). Such receptor phosphorylation initiates beta-arrestin-mediated receptor desensitization, internalization, and signaling events leading to their down-regulation. Phosphorylates a variety of GPCRs, including adrenergic receptors (Beta-2 adrenergic receptor), muscarinic acetylcholine receptors (more specifically Gi-coupled M2/M4 subtypes), dopamine receptors and opioid receptors. In addition to GPCRs, also phosphorylates various substrates: Hsc70-interacting protein/ST13, TP53/p53, HDAC5, and arrestin-1/ARRB1. Phosphorylation of ARRB1 by GRK5 inhibits G-protein independent MAPK1/MAPK3 signaling downstream of 5HT4-receptors. Phosphorylation of HDAC5, a repressor of myocyte enhancer factor 2 (MEF2) leading to nuclear export of HDAC5 and allowing MEF2-mediated transcription. Phosphorylation of TP53/p53, a crucial tumor suppressor, inhibits TP53/p53-mediated apoptosis. Phosphorylation of ST13 regulates internalization of the chemokine receptor. Phosphorylates rhodopsin (RHO) (in vitro) and a non G-protein-coupled receptor, LRP6 during Wnt signaling (in vitro) (By similarity).

Associated metabolites:
ADP; Phosphate